Schematic of the structure and genomic pathway of the Steroid Receptor (SR) activated upon binding of the ligand (e.g., hormone)
Cancer of Reproductive System: Receptors and Targeting Strategies. Manish Gore, et al. Targeted Intracellular Drug Delivery by Receptor Mediated Endocytosis. 2019;39:109-140. PMC7122620, F1

(a) Schematic of the structure and genomic pathway of the Steroid Receptor (SR) activated upon binding of the ligand (e.g., hormone). Binding of the ligand causes activation of the HSP-90-bound SR that undergoes nuclear translocation, dimerization, and then binds to the hormone response elements (HRE) by the action of cofactors/coactivators, thus resulting into transactivation and transcription of the target genes. The enlarged view of the SR reveals different structural domains, namely, N-terminal domain (NTD), DNA-binding domain (DBD), Hinge region (H), and ligand-binding domain (LBD), wherein each domain is capped by N-termini and C-termini amino acid residues. Presence of NLS, AF-1, and AF-2 domains has also been indicated. (b) Schematic representation of GnRHR and intracellular pathway activated on binding of GnRH. Binding of the ligand activates the receptor. The latter binds to GTP-linked proteins, or G-proteins. Gαq/11, a subunit of G-proteins, activates phospholipase C, which then hydrolyzes phosphatidylinositol-4,5-bisphosphate (PIP2) to inositol triphosphate (IP3) and diacylglycerol (DAG). DAG activates protein kinase C (PKC), further leading to cascade of intracellular events, operating through activation of phospholipase A2, ultimately leading to Gonadotropin biosynthesis and release
